Organism: Streptococcaceae
Source: RegPrecise 3
Regulator type: Transcription factor
Regulation mode: repressor
Genomes: Lactococcus lactis subsp. lactis Il1403 (1 genes); Streptococcus gallolyticus UCN34 (2 genes)
Most common sites: AAACATTTAAAAGCTTAGAAGATT, AAACATTTAAAACTTTGGACGATT

Regulated gene orthologs, most conserved first:
- padC (Phenolic acid decarboxylase (EC 4.1.1.-)): 2 of 2 genomes (L193734, GALLO_2106)
- padR (Phenolic acid stress response transcriptional regulator PadR, PadR family): 1 of 2 genomes (GALLO_2107)

Regulog: PadR - Streptococcaceae
Biological process: Phenolic acid stress response
Effector: Ferulic acid; p-Coumaric acid
Regulator family: PadR
